# SAMD5
Organism: Homo sapiens
Identifier: Q5TGI4
Protein name: Sterile alpha motif domain-containing protein 5

Regulation collected from pathway and interaction resources:
EGR4 (Early growth response protein 4) induces transcription of SAMD5 [Pavlidis2021; PMID 25411851]

Intercellular roles and location: intracellular